MHT1 (SGD:S000003985)
GO-CAM causal activity model. Organism: Saccharomyces cerevisiae S288C.

Annotated activities:
- MHT1 has S-adenosylmethionine-homocysteine S-methyltransferase activity [direct assay: PMID 11013242]
- MHT1 acts in sulfur amino acid metabolic process [mutant phenotype: PMID 11013242]
- MHT1 has zinc ion binding [automatically integrated combinatorial: PMID 30358795]
Other statements:
- MHT1 (located in cytoplasm) [high throughput direct assay: PMID 14562095]